MNXR121485: reaction in the MetaNetX namespace

Reaction: 2-[(2'-methylsulfanyl)heptyl]maleate (MNXM164091) + 2 H(+) (MNXM1) + H2O (WATER) = 3-(7'-Methylthio)heptylmalic acid (MNXM5508)
Mass and charge balanced.
Compounds:
- 2-[(2'-methylsulfanyl)heptyl]maleate (MNXM164091; metacycM:CPD-19481), C12H18O4S, charge -2, SMILES CSCCCCCCC/C(=C/C(=O)[O-])C(=O)[O-]
- H(+) (MNXM1; mnx:PROTON), H, charge 1, SMILES [H+]
- H2O (WATER; mnx:WATER), H2O, charge 0, SMILES [H]O[H]
- 3-(7'-Methylthio)heptylmalic acid (MNXM5508; chebi:80976), C12H22O5S, charge 0, SMILES CSCCCCCCCC(C(=O)O)C(O)C(=O)O

The same reaction in each source database:
- MetaCyc RXN-18193: 2-[(2'-methylsulfanyl)heptyl]maleate + H2O <=> 3-[(7'-methylsulfanyl)heptyl]malate
- ModelSEED rxn46125: H2O + 2-[(2'-methylsulfanyl)heptyl]maleate = 3-(7'-Methylthio)heptylmalate
